Pathway figure: Oral administration of A
Paper: Modulation of serotonin signaling/metabolism by Akkermansia muciniphila and its extracellular vesicles through the gut-brain axis in mice. Rezvan Yaghoubfar, et al. Sci Rep. 2020;10:22119. PMC7747642, F7
Automatic matches of the figure's words to Homo sapiens gene names (unchecked): TYRP1, TPH1, TNF, IL10

Caption: The oral administration of A. muciniphila and its EVs affected the serotonin pathway through the gut-brain axis in mice. This figure shows major intermediates, enzymes, and transporters in serotonin synthesis and clearance. Colonic and hippocampal serotonin synthesis increased through interactions with the bacterium and its EVs and upregulation of Tph1 gene in the colon and Tph2 gene in the hippocampus. Also, the increased serotonin availability in the colon of mice increased SERT expression in both groups. Conversely, the SERT expression decreased in the hippocampus of both groups. The Mao gene expression reduced following EV treatment in the colon and following both treatments in the hippocampus. Treatments with A. muciniphila and its EVs affected colonic inflammation and inflammation-related genes. Compounds: 5-HT = serotonin; Enzymes & transporters: Tph = Tryptophan hydroxylase, SERT = Serotonin transporter, Mao = Monoamine oxidase.
